# Companion  cells, leaf

Organism: Arabidopsis thaliana
Source: GreenCells
Tissue: leaf

Markers from single-cell data (lncRNA) (5):
- ATHA_LNC000431
- ATHA_LNC000124
- ATHA_LNC000155
- ATHA_LNC000653
- STRG.7041
